EC 3.1.6.1: arylsulfatase (type I) (BRENDA) (part 3 of 5)
Reaction: an aryl sulfate + H2O = a phenol + sulfate

KM (continued):
- 1.85 mM for 4-nitrophenyl sulfate (pH 7.43, 30°C); Helix pomatia [Stawoska 2010]
- 1.9 mM for epinephrine 4-sulfate (pH 6.9); Sus scrofa [Strobel 1990]
- 10.5 mM for norepinephrine 3-sulfate (pH 6.9); Sus scrofa [Strobel 1990]
- 10.9 mM for 4-nitrocatechol sulfate (pH 4.6, 37°C); Homo sapiens [Wiegmann 2013]
- 12.8 mM for norepinephrine 3-sulfate (pH 7.4); Sus scrofa [Strobel 1990]
- 14.1 mM for epinephrine 3-sulfate (pH 6.9); Sus scrofa [Strobel 1990]
- 18 mM for epinephrine 3-sulfate (pH 7.4); Sus scrofa [Strobel 1990]
- 2.01 mM for 4-nitrophenyl sulfate (pH 7.4, 19.85°C, pressure: 0.1 MPa); Helix pomatia [Stawoska 2010]
- 2.1 mM for dopamine 4-sulfate (pH 6.9); Sus scrofa [Strobel 1990]
- 2.12 mM for 4-nitrophenyl sulfate (pH 7.4, 29.85°C, pressure: 0.1 MPa); Helix pomatia [Stawoska 2010]
- 2.31 mM for 4-nitrophenyl sulfate (pH 7.4, 22.35°C, pressure: 0.1 MPa); Helix pomatia [Stawoska 2010]
- 2.47 mM for 4-nitrophenyl sulfate (pH 7.4, 14.85°C, pressure: 0.1 MPa); Helix pomatia [Stawoska 2010]
- 2.49 mM for 4-nitrophenyl sulfate (pH 7.4, 17.35°C, pressure: 0.1 MPa); Helix pomatia [Stawoska 2010]
- 2.5 mM for 4-methylumbelliferone sulfate; Gallus gallus [Droba 1986]
- 2.5 mM for 4-nitrocatechol sulfate; Eimeria tenella [Farooqui 1987]
- 2.5 mM for 4-nitrophenyl sulfate (pH 7.4, 34.85°C, pressure: 0.1 MPa); Helix pomatia [Stawoska 2010]
- 2.5 mM for Ascorbic acid 2-sulfate; Gallus gallus [Droba 1986]
- 2.5 mM for epinephrine 4-sulfate (pH 7.4); Sus scrofa [Strobel 1990]
- 2.7 mM for norepinephrine 4-sulfate (pH 6.9); Sus scrofa [Strobel 1990]
- 2.8 mM for dopamine 4-sulfate (pH 7.4); Sus scrofa [Strobel 1990]
- 2.9 mM for 4-nitrocatechol sulfate (arylsulfatase B); Homo sapiens [Shapira 1975]
- 20.6 mM for 4-nitrocatechol sulfate (pH 4.6, 37°C); Homo sapiens [Wiegmann 2013]
- 26 mM for 4-nitrophenyl sulfate; Rattus norvegicus [Amoscato 1991]
- 3.2 mM for 4-nitrocatechol sulfate (arylsulfatase A); Sus scrofa [Strobel 1990]
- 3.3 mM for norepinephrine 4-sulfate (pH 7.4); Sus scrofa [Strobel 1990]
- 3.65 mM for phloroglucinol monosulfate; Carpodesmia tamariscifolia [Knoess 1993]
- 4.36 mM for 4-nitrophenyl sulfate (pH 8.08, 30°C); Helix pomatia [Stawoska 2010]
- 5.26 mM for 4-nitrophenyl sulfate (pH 8.68, 30°C); Helix pomatia [Stawoska 2010]
- 6 mM for 4-nitrocatechol sulfate (pH 7.5, 45°C); Citrobacter braakii [Miura 2006]
- 7.2 mM for dopamine 3-sulfate (pH 6.9); Sus scrofa [Strobel 1990]
- 8.7 mM for p-Nitrophenyl sulfate (37°C, pH 5.4); Littorina kurila [Kusaikin 2006]
- 9.8 mM for dopamine 3-sulfate (pH 7.4); Sus scrofa [Strobel 1990]

kcat:
- 0.0000095 s-1 for 4-nitrophenyl phosphate (mutant enzyme C51S, in 100 mM Tris, pH 8.0, 25°C); Pseudomonas aeruginosa [Olguin 2008]
- 0.000061 s-1 for 4-nitrophenyl sulfate (mutant enzyme C51A, in 100 mM Tris, pH 8.0, 25°C); Pseudomonas aeruginosa [Olguin 2008]
- 0.0054 s-1 for 4-nitrophenyl sulfate (mutant enzyme C51S, in 100 mM Tris, pH 8.0, 25°C); Pseudomonas aeruginosa [Olguin 2008]
- 0.023 s-1 for 4-nitrophenyl phosphate (wild type enzyme, in 100 mM Tris, pH 8.0, 25°C); Pseudomonas aeruginosa [Olguin 2008]
- 1000 s-1 for p-Nitrophenyl sulfate (6.5 nM purified arylsulfatase, at 45°C and pH 7.0); Pseudoalteromonas carrageenovora [Kim 2005]
- 119 s-1 for vanillic acid 4-sulfate (pH 7.0, temperature not specified in the publication); Helix pomatia [Correia 2019]
- 138 s-1 for ferulic acid 4-sulfate (pH 7.0, temperature not specified in the publication); Helix pomatia [Correia 2019]
- 14.2 s-1 for 4-nitrophenyl sulfate (wild type enzyme, in 100 mM Tris, pH 8.0, 25°C); Pseudomonas aeruginosa [Olguin 2008]
- 1800 s-1 for N-acetyltyramine sulfate (pH 7.0, temperature not specified in the publication); Helix pomatia [Correia 2019]
- 228 s-1 for Indoxyl sulfate (pH 7.0, temperature not specified in the publication); Helix pomatia [Correia 2019]
- 235 s-1 for p-coumaric acid sulfate (pH 7.0, temperature not specified in the publication); Helix pomatia [Correia 2019]
- 256.9 s-1 for 4-nitrophenyl sulfate (pH 7.5, 50°C, immobilized enzyme); Pseudoalteromonas carrageenovora [Xiao 2017]
- 28600 s-1 for 4-Methylumbelliferyl sulfate (pH 7.0, temperature not specified in the publication); Helix pomatia [Correia 2019]
- 40.5 s-1 for 4-nitrophenyl sulfate (pH 7.4, 29.85°C, pressure: 120 MPa); Helix pomatia [Stawoska 2010]
- 40900 s-1 for Estrone 3-sulfate (pH 7.0, temperature not specified in the publication); Helix pomatia [Correia 2019]
- 41.83 s-1 for 4-nitrophenyl sulfate (pH 7.4, 17.35°C, pressure: 0.1 MPa); Helix pomatia [Stawoska 2010]
- 42.5 s-1 for 4-nitrophenyl sulfate (pH 7.4, 29.85°C, pressure: 160 MPa); Helix pomatia [Stawoska 2010]
- 42.83 s-1 for 4-nitrophenyl sulfate (pH 7.4, 14.85°C, pressure: 0.1 MPa); Helix pomatia [Stawoska 2010]
- 46.16 s-1 for 4-nitrophenyl sulfate (pH 7.4, 19.85°C, pressure: 0.1 MPa); Helix pomatia [Stawoska 2010]
- 46.5 s-1 for 4-nitrophenyl sulfate (pH 7.4, 29.85°C, pressure: 40 MPa); Helix pomatia [Stawoska 2010]
- 48.33 s-1 for 4-nitrophenyl sulfate (pH 7.4, 29.85°C, pressure: 5 MPa); Helix pomatia [Stawoska 2010]
- 51.33 s-1 for 4-nitrophenyl sulfate (pH 7.4, 29.85°C, pressure: 80 MPa); Helix pomatia [Stawoska 2010]
- 56.33 s-1 for 4-nitrophenyl sulfate (pH 7.4, 24.85°C, pressure: 0.1 MPa); Helix pomatia [Stawoska 2010]
- 58 s-1 for 4-nitrophenyl sulfate (pH 7.4, 22.35°C, pressure: 0.1 MPa); Helix pomatia [Stawoska 2010]
- 7150 s-1 for 4-ethylphenyl sulfate (pH 7.0, temperature not specified in the publication); Helix pomatia [Correia 2019]
- 74.5 s-1 for 4-nitrophenyl sulfate (pH 7.4, 29.85°C, pressure: 0.1 MPa); Helix pomatia [Stawoska 2010]
- 871 s-1 for p-cresyl sulfate (pH 7.0, temperature not specified in the publication); Helix pomatia [Correia 2019]
- 88500 s-1 for methylurolithin A sulfate (pH 7.0, temperature not specified in the publication); Helix pomatia [Correia 2019]
- 90.83 s-1 for 4-nitrophenyl sulfate (pH 7.4, 34.85°C, pressure: 0.1 MPa); Helix pomatia [Stawoska 2010]
- 92 s-1 for resorcinol sulfate (pH 7.0, temperature not specified in the publication); Helix pomatia [Correia 2019]

kcat/KM:
- 0.35 mM-1 s-1 for vanillic acid 4-sulfate (pH 7.0, temperature not specified in the publication); Helix pomatia [Correia 2019]
- 0.62 mM-1 s-1 for p-cresyl sulfate (pH 7.0, temperature not specified in the publication); Helix pomatia [Correia 2019]
- 0.69 mM-1 s-1 for resorcinol sulfate (pH 7.0, temperature not specified in the publication); Helix pomatia [Correia 2019]
- 0.86 mM-1 s-1 for ferulic acid 4-sulfate (pH 7.0, temperature not specified in the publication); Helix pomatia [Correia 2019]
- 0.9 mM-1 s-1 for p-coumaric acid sulfate (pH 7.0, temperature not specified in the publication); Helix pomatia [Correia 2019]
- 1.06 mM-1 s-1 for Indoxyl sulfate (pH 7.0, temperature not specified in the publication); Helix pomatia [Correia 2019]
- 1.2 mM-1 s-1 for N-acetyltyramine sulfate (pH 7.0, temperature not specified in the publication); Helix pomatia [Correia 2019]
- 117 mM-1 s-1 for Estrone 3-sulfate (pH 7.0, temperature not specified in the publication); Helix pomatia [Correia 2019]
- 164 mM-1 s-1 for 4-Methylumbelliferyl sulfate (pH 7.0, temperature not specified in the publication); Helix pomatia [Correia 2019]
- 7 mM-1 s-1 for 4-ethylphenyl sulfate (pH 7.0, temperature not specified in the publication); Helix pomatia [Correia 2019]
- 787 mM-1 s-1 for methylurolithin A sulfate (pH 7.0, temperature not specified in the publication); Helix pomatia [Correia 2019]

Specific activity:
- 0.00003 micromol/min/ml milk for raw milk with p-nitrophenyl sulfate as substrate; Bos taurus [Kilic 2006]
- 0.00003 micromol/min/ml rennet for lamb rennet with p-nitrocatechol sulfate as substrate; Ovis aries [Kilic 2006]
- 0.00006 and 0.00002 micromol/min/ml rennet of two calf rennet samples with p-nitrophenyl sulfate as substrate; Bos taurus [Kilic 2006]
- 0.00008 micromol/min/ml milk for pasteurized milk, p-nitrocatechol sulfate as substrate; Bos taurus [Kilic 2006]
- 0.00011 micromol/min/ml rennet for kid rennet with p-nitrocatechol sulfate as substrate; Capra hircus [Kilic 2006]
- 0.00014 micromol/min/ml milk for pasteurized milk, p-nitrocatechol sulfate as substrate; Ovis aries [Kilic 2006]
- 0.00016 micromol/min/ml milk for raw milk, p-nitrocatechol sulfate as substrate; Bos taurus [Kilic 2006]
- 0.00017 micromol/min/ml rennet of kid rennet with p-nitrophenyl sulfate as substrate; Capra hircus [Kilic 2006]
- 0.0006 micromol/min/g wet cells of E. coli, at pH 7.0 with 4 mM methylumblliferyl sulfate; Escherichia coli [Chen 2005]
- 0.00067 micromol/min/ml milk for raw milk, p-nitrocatechol sulfate as substrate; Ovis aries [Kilic 2006]
- 0.0008 micromol/min/g wet cells of E. coli overexpressing a human alcohol sulfotransferase, at pH 7.0 with 4 mM methylumblliferyl sulfate; Escherichia coli [Chen 2005]
- 0.0008 micromol/min/g wet cells of liver, at pH 7.0 with 4 mM methylumblliferyl sulfate; Sus scrofa [Chen 2005]
- 0.0056 micromol/min/g wet cells of liver, at pH 7.0 with 4 mM methylumblliferyl sulfate; Rattus norvegicus [Chen 2005]
- 2.1 µmol/min/mL was measured at 50 mM p-nitrophenyl sulfate, pH 8.5 and 40°C, with 10 µM IPTG; Pseudoalteromonas carrageenovora [Lim 2004]
- 6 to 7-fold increase of activity compared to the negative control with the empty vector pCDL; Gallus gallus [Ferrante 2004]
- arylsulfatase activity not detectable in two calf rennet samples with p-nitrocatechol sulfate as substrate, activity is detectable with p-nitrophenyl sulfate; Bos taurus [Kilic 2006]
- incubation for 10 min of arylsulfatase at 50°C results in a decrease of activity by about 50%; Gallus gallus [Ferrante 2004]
- no activity detectable in pasteurized milk with p-nitrophenyl sulfate as substrate; Bos taurus [Kilic 2006]
- not detectable in lamb rennet with p-nitrophenyl sulfate as substrate, but detectable with p-nitrocatechol sulfate as substrate; Ovis aries [Kilic 2006]
- not detectable in raw milk or pasteurized milk with p-nitrophenyl sulfate as substrate, but detectable with p-nitrocatechol sulfate as substrate; Ovis aries [Kilic 2006]
- 0.23 µmol/min/mg; Rattus norvegicus [Amoscato 1991]
- 1.14 µmol/min/mg; Streptomyces griseorubiginosus [Ueki 1995a]
- 1.5 µmol/min/mg; Strongylocentrotus intermedius [Moriya 1980]
- 113 µmol/min/mg (maximal specific activity using p-nitrophenyl sulfate); Sphingomonas sp. [Kim 2004]
- 116 µmol/min/mg; Aspergillus oryzae [Rasburn 1973]
- 15 µmol/min/mg; Hemicentrotus pulcherrimus [Sasaki 1987]
- 165 µmol/min/mg; Pseudomonas aeruginosa [Beil 1995]
- 19 µmol/min/mg; Eimeria tenella [Farooqui 1987]
- 25 µmol/min/mg; Serratia marcescens [Murooka 1980]
- 25.4 µmol/min/mg (substrate sulfated polysaccharide, pH 8.0, 40°C); Flammeovirga pacifica [Gao 2015]
- 3.93 µmol/min/mg (substrate agar); Sphingomonas sp. [Kim 2004]
- 4.07 µmol/min/mg (arylsulfatase B); Homo sapiens [Shapira 1975]
- 4.82 µmol/min/mg (arylsulfatase A); Homo sapiens [Shapira 1975]
- 468 µmol/min/mg (7.1 mM p-nitrophenyl sulfate at 45°C and at pH 8.5, after Heparin-Sepharose column chromatography); Pseudoalteromonas carrageenovora [Kim 2005]
- 56 µmol/min/mg; Klebsiella aerogenes [Okamura 1976]
- 64.8 µmol/min/mg (substrate 4-nitrophenyl sulfate, pH 8.0, 40°C); Flammeovirga pacifica [Gao 2015]
- 97.2 µmol/min/mg (substrate p-nitrophenyl sulfate); Sphingomonas sp. [Kim 2004]

Function:
- malfunction (metachromatic leukodystrophy, MLD, is a lethal neurodegenerative disease caused by a deficiency in the lysosomal arylsulfatase A enzyme leading to the accumulation of sulfatides in glial and neuronal cells); Homo sapiens [Colle 2010]
- malfunction (metachromatic leukodystrophy, MLD, is an autosomal recessive, lysosomal storage disease caused by a deficiency of the enzyme arylsulfatase A, ARSA); Homo sapiens [Dorboz 2009]
- metabolism (in southwest China, soil arylsulfatase activity increases from cropland through to forest following post-agriculture succession, and is significantly lower in clasolite than in dolomite or limestone. Among 14 studied soil variables, soil pH, exchangeable calcium, organic carbon, clay and silt showed significant non-linear relationships with arylsulfatase activity. The activity of soil arylsulfatase is most controlled by soil pH and soil texture, but soil calcium and organic carbon only have indirect or spurious effects on arylsulfatase activity); uncultured soil bacterium [Chen 2019]
- physiological function (a one-time injection of human arylsufatase B into injured mouse spinal cord eliminates immunoreactivity for chondroitin sulfates within five days, and up to 9 weeks after injury. After a moderate spinal cord injury, locomotor recovery assessed by the Basso Mouse Scale in arylsulfatase B treated mice improves, compared to the buffer-treated control group, at 6 weeks after injection. After a severe spinal cord injury, mice injected with equivalent units of arylsulfatase B or bacterial chondroitinase ABC improve similarly and both groups achieve significantly more locomotor recovery than the buffer-treated control mice. Serotonin and tyrosine hydroxylase immunoreactive axons are more extensively present in mouse spinal cords treated with arylsulfatase B and chondroitinase ABC, and the immunoreactive axons penetrate further beyond the injury site than in control mice); Homo sapiens [Yoo 2013]
- physiological function (arylsulphatase A is a lysosomal enzyme that catabolizes sulphatides, it is likely to be under hormonal control, in particular, by estradiol and progesterone); Homo sapiens [Indraccolo 2009]
- physiological function (strain Kluyveromyces lactis DSM 70799 has no arylsulfatase activity, whereas the strain GG799 does. The only difference is a base substitution at position 415 resulting in an amino acid exchange from R139 in strain DSM 70799 to S139 in strain GG799. Amino acid position 139 is far away from the catalytic site of the arylsulfatase. The posttranslational modification of C56 to formylglycine is not found in the R139 variant. By contrast, the C56 residue of the S139 variant is modified. The inactive R139 variant exhibits a different structure regarding folding and packing compared to the active S139 variant); Kluyveromyces lactis [Stressler 2018]

Expression:
- down-regulated (no enzymic activity is measured when microorganisms are present in a medium supplemented with inorganic sulfate as sole sulfur source); Streptomyces sp., Microbacterium sp., Rhodococcus sp. [Cregut 2013]
- up-regulated (enzymic activity is detected when microorganisms are grown in sulfate-limiting conditions); Streptomyces sp., Microbacterium sp., Rhodococcus sp. [Cregut 2013]

Localisation:
- enzyme is not secreted by epimastigote or trypomastigote form and not detected in epimastigote reservosome; Trypanosoma cruzi [Adade 2007]
- immunohistochemic localization analysis, overview. ARSA and ARSB are also colocalized with heparan sulfate proteoglycan; Mus musculus, Rattus norvegicus [Mitsunaga-Nakatsubo 2009]
- cell surface; Mus musculus, Rattus norvegicus [Mitsunaga-Nakatsubo 2009]
- endoplasmic reticulum; Gallus gallus [Ferrante 2004]
- endosome; Homo sapiens [Miksits 2010]
- extracellular; Mus musculus, Rattus norvegicus [Mitsunaga-Nakatsubo 2009]
- intracellular (32% of arylsulfatase acivity is intracellular); Streptomyces sp. [Cregut 2013]
- lysosome; Rattus norvegicus, Homo sapiens, Mus musculus [Van der Pal 1991, Frese 2008, Miksits 2010, Dorboz 2009, Indraccolo 2009, Mitsunaga-Nakatsubo 2009, Virgens 2014]
- lysosome (63-kDa single-chain precursor protein localizes to pre-lysosomal compartments and tightly associates with organelle membranes. Proteolytically processed arylsulfatase G fragments of 34-, 18-, and 10-kDa are found in lysosomal fractions and lost their membrane association. Lysosomal transport of arylsulfatase G in the liver is independent of mannose 6-phosphate, sortilin, and Limp2. Mutation of glycosylation site N497 abrogates transport to lysosomes, due to impaired mannose 6-phosphate modification); Mus musculus [Kowalewski 2014]
- lysosome (inside membrane-bound cytoplasmic vesicles); Crithidia fasciculata [Adade 2007]
- lysosome (inside membrane-bound cytoplasmic vesicles distributed throughout the cell body); Trypanosoma cruzi [Adade 2007]
- lysosome (protein carries mannose 6-phosphate, indicating lysosomal sorting); Homo sapiens [Wiegmann 2013]
- membrane (63-kDa single-chain precursor protein localizes to pre-lysosomal compartments and tightly associates with organelle membranes. Proteolytically processed arylsulfatase G fragments of 34-, 18-, and 10-kDa are found in lysosomal fractions and lost their membrane association); Mus musculus [Kowalewski 2014]
- membrane (68% of arylsulfatase acivity is membrane-associated); Streptomyces sp. [Cregut 2013]
- membrane (99% of arylsulfatase activity is membrane-associated); Microbacterium sp., Rhodococcus sp. [Cregut 2013]
- periplasm; Chlamydomonas reinhardtii [De Hostos 1988]
- periplasmic space; Pseudoalteromonas carrageenovora [Lim 2004]
- plasma membrane; Capra hircus [Chatterjee 2009]
- soluble (P70 is present mainly in the acrosomal soluble fraction); Capra hircus [Chatterjee 2009]
- specific granule; Rattus norvegicus [Amoscato 1991]

Source tissue:
- activity of arylsulphatase A decreases in the cord, in membranes far from the internal uterine os, in membranes close to the internal uterine os and in the placenta of healthy gravidas at term pregnancy, following spontaneous birth, overview; Homo sapiens [Indraccolo 2009]
- mRNA expression is found in all tissues tested; Homo sapiens [Wiegmann 2013]
- sulfatase mRNA expression levels in 13 malignant and nonmalignant tissue samples, overview; Homo sapiens [Miksits 2010]
- brain; Homo sapiens, Mus musculus [Colle 2010, Kowalewski 2014]
- breast cancer cell (enzyme expression is unaltered in cancer tissue compared to nonmalignant tissue); Homo sapiens [Miksits 2010]
- cecum; Gallus gallus [Farooqui 1987]
- cerebral cortex (activity increases gradually during development); Rattus norvegicus [Van der Pal 1991]
- cerebral cortex (no significant changes in enzyme level upon feeding ethanol-containing Lieber-DeCarli liquid diet); Rattus norvegicus [Jean 2006]
- choanomastigote; Crithidia fasciculata [Adade 2007]
- decidua (very low enzymic activity at 41 weeks of gestation, which reduce to a half at 42 weeks of gestation, while values of sulfatide concentrations increase); Homo sapiens [Baldoni 2007]
- digestive gland; Haliotis iris [Clark 1988]
- embryo; Hemicentrotus pulcherrimus [Sasaki 1987]
- epididymis (specific activity of enzyme remains low until testes reach a weight of approximately 1 g and then increases. Testes and epididymal regression induced by a short photoperiod increases enzyme activity in the testes and reduces activity in epididymides); Coturnix japonica [Droba 2007]
- epimastigote; Trypanosoma cruzi [Adade 2007]
- epithelium (primary epithelial cell, highest activity of galacose 6-sulfatase and aryl sulfatase B of all the cell lines tested); Homo sapiens [Bhattacharyya 2007]
- gastrointestinal tract; Ovis aries [Collett 1980]
- glial cell; Homo sapiens [Colle 2010]
- HCC-1937 cell; Homo sapiens [Bhattacharyya 2007]
- heart (poor expression); Mus musculus [Kowalewski 2014]
- hepatocyte; Mus musculus, Rattus norvegicus [Mitsunaga-Nakatsubo 2009]
- intestinal juice; Helix pomatia [Roy 1987]
- kidney; Mus musculus [Kowalewski 2014]
- kidney (highest expression); Homo sapiens [Frese 2008]
- kidney (no significant changes in enzyme level upon feeding ethanol-containing Lieber-DeCarli liquid diet); Rattus norvegicus [Jean 2006]
- Kupffer cell; Mus musculus, Rattus norvegicus [Mitsunaga-Nakatsubo 2009]
- leukemia cell line; Rattus norvegicus [Amoscato 1991]
- leukocyte; Homo sapiens [Bognar 2006]
- liver; Ovis aries, Homo sapiens, Sus scrofa, Rattus norvegicus, Mus musculus [Collett 1980, Shapira 1975, Strobel 1990, Chen 2005, Kowalewski 2014]
- liver (enzyme activity is elevated in mouse schistosomiasis); Mus musculus [Balbaa 2006]
- liver (enzyme level decreases in animals receiving ethanol-containing Lieber-DeCarli liquid diet compared with control diet); Rattus norvegicus [Jean 2006]
- liver (highest expression); Homo sapiens [Frese 2008]
- liver sinusoidal endothelial cell (In the sinusoidal endothelial cells, both surfaces of the luminal side and outside of sinusoid are positively stained); Mus musculus, Rattus norvegicus [Mitsunaga-Nakatsubo 2009]
- lung (poor expression); Mus musculus [Kowalewski 2014]
- macrophage; Mus musculus, Rattus norvegicus [Mitsunaga-Nakatsubo 2009]
- mammary gland (enzyme expression is unaltered in breast cancer tissue compared to nonmalignant tissue); Homo sapiens [Miksits 2010]
- MCF-10A cell; Homo sapiens [Bhattacharyya 2007]
- MCF-7 cell (remarkably low activity of arylsulfatase A, arylsulfatase B, galacose 6-sulfatase and steryl sulfatase, but not iduronate 2-sulfatase); Homo sapiens [Bhattacharyya 2007]
- milk (raw milk or pasteurized milk incubated at 60°C for 30 min); Bos taurus, Ovis aries [Kilic 2006]
- milk (raw milk or pasteurized milk which was incubated at 60°C for 30 min); Bos taurus [Kilic 2006]
- myoepithelium (primary myoepithelial cell, highest activity of steryl sulfatase and aryl sulfatase B of all the cell lines tested); Homo sapiens [Bhattacharyya 2007]
- neuron; Homo sapiens [Colle 2010]
- NIH-3T3 cell; Mus musculus [Mitsunaga-Nakatsubo 2009]
- pancreas (high level of expression); Homo sapiens [Wiegmann 2013]
- pancreas (highest expression); Homo sapiens [Frese 2008]
- placenta; Homo sapiens [Frese 2008, Indraccolo 2009]
- placenta (high level of expression); Homo sapiens [Wiegmann 2013]
- placenta (placental membrane, far from and close to internal uterine os); Homo sapiens [Indraccolo 2009]
- rennet; Bos taurus, Ovis aries, Capra hircus [Kilic 2006]
- seminal plasma; Strongylocentrotus intermedius, Gallus gallus [Moriya 1980, Droba 1986, Droba 1983]
- skeletal muscle; Homo sapiens [Frese 2008]
- sperm (localized at sperm head surface. Enzyme is able to disperse the cumulus matrix of expanded cumulus oocyte complexes, this dispersion action is not associated with desulfation activity); Mus musculus [Wu 2007]
- spermatozoon (P70 is present on capacitated cauda sperm surface); Capra hircus [Chatterjee 2009]
- spinal cord (activity increases gradually during development); Rattus norvegicus [Van der Pal 1991]
- spleen; Mus musculus [Kowalewski 2014]
- sporozoite; Eimeria tenella [Farooqui 1987]
- T-47D cell (remarkably low activity of arylsulfatase A, arylsulfatase B, galacose 6-sulfatase and steryl sulfatase, but not iduronate 2-sulfatase); Homo sapiens [Bhattacharyya 2007]
- testis; Gallus gallus, Mus musculus [Droba 1986, Kowalewski 2014]
- testis (specific activity of enzyme is the highest in testis weighing from 20 to 200 mg, and then decreases as the weight of testis increases. Total enzyme activity shows a steady increase with the increasing weight of testes. Testes and epididymal regression induced by a short photoperiod increases enzyme activity in the testes and reduces activity in epididymides); Coturnix japonica [Droba 2007]
- trypomastigote; Trypanosoma cruzi [Adade 2007]
- umbilical cord; Homo sapiens [Indraccolo 2009]

References:
[Rasburn 1973] Rasburn, M.; Wynn, C.H. Purification and properties of an isoenzyme of arylsulphatase from Aspergillus oryzae (1973), Biochim. Biophys. Acta, 293, 191-196.
[Okamura 1976] Okamura, H.; Yamada, T.; Murooka, Y.; Harada, T. Purification and properties of arylsulfatase of Klebsiella aerogenes. Identity of the enzymes formed by non-repressed and de-repressed synthesis (1976), Agric. Biol. Chem., 40, 2071-2076.
[De Hostos 1988] De Hostos, E.L.; Togasaki, R.K.; Grossman, A. Purification and biosynthesis of a derepressible periplasmic arylsulfatase from Chlamydomonas reinhardtii (1988), J. Cell Biol., 106, 29-37.
[Ueki 1995a] Ueki, T.; Sawada, Y.; Fukagawa, Y.; Oki, T. Arylsulfatase from Streptomyces griseorubiginosus S980-14 (1995), Biosci. Biotechnol. Biochem., 59, 1062-1068.
[Murooka 1980] Murooka, Y.; Yim, M.H.; Harada, T. Formation and purification of Serratia marcescens arylsulfatase (1980), Appl. Environ. Microbiol., 39, 812-817.
[Roy 1987] Roy, A.B. Sulfatases from Helix pomatia (1987), Methods Enzymol., 143, 361-366.
[Farooqui 1987] Farooqui, A.A.; Hanson, W.L. Comparison of arylsulphatases from Eimeria tenella (parasite) and chicken caecum (host) (1987), Biochem. J., 242, 97-102.
[Collett 1980] Collett, R.A. Arylsulphatase activity in liver and gastrointestinal tract of sheep (1980), Biochem. Soc. Trans., 8, 343-344.
[Moriya 1980] Moriya, T.; Hoshi, M. Characterization and partial purification of arylsulfatase from the seminal plasma of the sea urchin, Strongylocentrotus intermedius (1980), Arch. Biochem. Biophys., 201, 216-223.
[Clark 1988] Clark, A.G.; Jowett, D.A. Purification and properties of an arylsulphatase from the digestive gland of Haliotis iris (1988), Comp. Biochem. Physiol. B, 89, 409-417.
[Sasaki 1987] Sasaki, H.; Akasaka, K.; Shimada, H.; Shiroya, T. Purification and characterization of arylsulfatase from sea urchin (Hemicentrotus pulcherrimus) embryos (1987), Comp. Biochem. Physiol. B, 88, 147-152.
[Droba 1986] Droba, M. Comparative studies on arylsulphatases from fowl testes and seminal plasma (1986), Folia Biol. (Krakow), 34, 55-72.
[Droba 1983] Droba, M.; Droba, B. Further studies on arylsulphatase activity from fowl seminal plasma (1983), Folia Biol. (Krakow), 31, 107-117.
[Shapira 1975] Shapira, E.; Nadler, H.L. Purification and some properties of soluble human liver arylsulfatases (1975), Arch. Biochem. Biophys., 170, 179-187.
[Knoess 1993] Knoess, W.; Glombitza, K.W. A phenylsulphatase from the marine brown alga Cystoseira tamariscifolia (1993), Phytochemistry, 32, 1119-1123.
[Beil 1995] Beil, S.; Kehrli, H.; James, P.; Staudenmann, W.; Cook, A.M.; Leisinger, T.; Kertesz, M.A. Purification and characterization of the arylsulfatase synthesized by Pseudomonas aeruginosa PAO during growth in sulfate-free medium and cloning of the arylsulfatase gene (atsA) (1995), Eur. J. Biochem., 229, 385-294.
[Van der Pal 1991] Van der Pal, R.H.M.; Klein, W.; van Golde, L.M.G.; Lopes-Cardozo, M. Developmental profiles of arylsulfatases A and B in rat cerebral cortex and spinal cord (1991), Biochim. Biophys. Acta, 1081, 315-320.
[Strobel 1990] Strobel, G.; Werle, E.; Weicker, H. Isomer specifici kinetics of dopamine beta-hydroxylase and arylsulfatase towards catecholamine sulfates (1990), Biochem. Int., 20, 343-351.
[Amoscato 1991] Amoscato, A.A.; Brumfield, A.M.; Sansoni, S.B.; Herberman, R.B.; Chambers, W.H. Natural killer cell cytolytic granule-associated enzymes. I. Purification, characterization, and analyis of function of an enzyme with sulfatase activity (1991), J. Immunol., 147, 950-958.
[Chen 2005] Chen, W.T.; Liu, M.C.; Yang, Y.S. Fluorometric assay for alcohol sulfotransferase (2005), Anal. Biochem., 339, 54-60.
[Balbaa 2006] Balbaa, M.; Bassiouny, K. In vitro effect of schistosomicidal drugs on hepatic arylsulfatase B from the schistosoma-infected mouse (2006), J. Enzyme Inhib. Med. Chem., 21, 81-85.
[Bognar 2006] Bognar, S.K.; Foretic, B.; Furac, I.; Vukelic, Z.; Grubesic, Z. Kinetics and activity of arylsulfatase A in leukocytes derived from patients with cerebral palsy (2006), Acta Pharm., 56, 95-104.
[Kim 2004] Kim, J.H.; Byun, D.S.; Godber, J.S.; Choi, J.S.; Choi, W.C.; Kim, H.R. Purification and characterization of arylsulfatase from Sphingomonas sp. AS6330 (2004), Appl. Microbiol. Biotechnol., 63, 553-559.
[Kusaikin 2006] Kusaikin, M.I.; Pesentseva, M.S.; Sil'chenko, A.S.; Avilov, S.A.; Sova, V.V.; Zviagintseva, T.N.; Stonik, V.A. [Aryl sulfatase of unusual specificity from the liver of marine mollusk Littorina kurila] (2006), Bioorg. Khim., 32, 71-79.
[Ferrante 2004] Ferrante, P.; Messali, S.; Ballabio, A.; Meroni, G. Identification and biochemical characterization of an avian sulfatase homologous to the human ARSE, the gene for X-linked chondrodysplasia punctata (2004), Gene, 336, 155-161.
[Kilic 2006] Kilic, M.; Lindsay, R.C. Arylsulphatase activity in milk and rennet from different sources (2006), Int. Dairy J., 16, 88-91.
[Lim 2004] Lim, J.M.; Jang, Y.H.; Kim, H.R.; Kim, Y.T.; Choi, T.J.; Kim, J.K.; Nam, S.W. Overexpression of arylsulfatase in E. coli and its application to desulfatation of agar (2004), J. Microbiol. Biotechnol., 14, 777-782.
[Kim 2005] Kim, D.E.; Kim, K.H.; Bae, Y.J.; Lee, J.H.; Jang, Y.H.; Nam, S.W. Purification and characterization of the recombinant arylsulfatase cloned from Pseudoalteromonas carrageenovora (2005), Protein Expr. Purif., 39, 107-115.
[Bhattacharyya 2007] Bhattacharyya, S.; Tobacman, J.K. Steroid sulfatase, arylsulfatases A and B, galactose-6-sulfatase, and iduronate sulfatase in mammary cells and effects of sulfated and non-sulfated estrogens on sulfatase activity (2007), J. Steroid Biochem. Mol. Biol., 103, 20-34.
[Jean 2006] Jean, S.; Kasinathan, C.; Buyske, S.; Manowitz, P. Ethanol decreases rat hepatic arylsulfatase A activity levels (2006), Alcohol. Clin. Exp. Res., 30, 1950-1955.
[Droba 2007] Droba, M.; Jozefczyk, R.; Droba, B.; Witkowski, A. Changes in the activity of soluble arylsulphatase during the post-hatch development and regression after light reduction of Japanese quail testes and epididymides (2007), Anim. Reprod. Sci., 97, 103-113.
[Miura 2006] Miura, T.; Okamoto, K.; Yanase, H. Characterization of arylsulfatase formed by derepressed synthesis in Citrobacter braakii (2006), Biosci. Biotechnol. Biochem., 70, 1509-1512.
[Baldoni 2007] Baldoni, E.; Traini, E.; Tomassoni, D.; Indraccolo, U.; Indraccolo, S.R.; Vitaioli, L. Biochemical determinations of arylsulphatase A activity and sulphatide concentrations in decidua of women at 41 and 42 weeks of gestation (2007), Eur. J. Obstet. Gynecol. Reprod. Biol., 134, 24-28.
[Wu 2007] Wu, A.; Anupriwan, A.; Iamsaard, S.; Chakrabandhu, K.; Santos, D.C.; Rupar, T.; Tsang, B.K.; Carmona, E.; Tanphaichitr, N. Sperm surface arylsulfatase A can disperse the cumulus matrix of cumulus oocyte complexes (2007), J. Cell. Physiol., 213, 201-211.
[Adade 2007] Adade, C.M.; de Castro, S.L.; Soares, M.J. Ultrastructural localization of Trypanosoma cruzi lysosomes by aryl sulphatase cytochemistry (2007), Micron, 38, 252-256.
[Olguin 2008] Olguin, L.F.; Askew, S.E.; ODonoghue, A.C.; Hollfelder, F. Efficient catalytic promiscuity in an enzyme superfamily: An arylsulfatase shows a rate acceleration of 10(13) for phosphate monoester hydrolysis (2008), J. Am. Chem. Soc., 130, 16547-16555.
[Frese 2008] Frese, M.A.; Schulz, S.; Dierks, T. Arylsulfatase G, a novel lysosomal sulfatase (2008), J. Biol. Chem., 283, 11388-11395.
[Chatterjee 2009] Chatterjee, M.; Das, P.; Mazumder, A.; Nagdas, S.K.; Sen, P.C. Localization and expression of a 70 kDa protein in goat spermatozoa having Na(+),K (+)-ATPase inhibitory and arylsulphatase A activities (2009), Mol. Cell. Biochem., 321, 85-94.
[Miksits 2010] Miksits, M.; Wlcek, K.; Svoboda, M.; Thalhammer, T.; Ellinger, I.; Stefanzl, G.; Falany, C.N.; Szekeres, T.; Jaeger, W. Expression of sulfotransferases and sulfatases in human breast cancer: impact on resveratrol metabolism (2010), Cancer Lett., 289, 237-245.
[Colle 2010] Colle, M.A.; Piguet, F.; Bertrand, L.; Raoul, S.; Bieche, I.; Dubreil, L.; Sloothaak, D.; Bouquet, C.; Moullier, P.; Aubourg, P.; Cherel, Y.; Cartier, N.; Sevin, C. Efficient intracerebral delivery of AAV5 vector encoding human ARSA in non-human primate (2010), Hum. Mol. Genet., 19, 147-158.
[Dorboz 2009] Dorboz, I.; Eymard-Pierre, E.; Kefi, R.; Abdelhak, S.; Miladi, N.; Boespflug-Tanguy, O.; Boespflug-Tanguy, O. Identification of a new arylsulfatase A (ARSA) gene mutation in Tunisian patients with metachromatic leukodystrophy (MLD) (2009), J. Neurol. Sci., 287, 278-280.
[Indraccolo 2009] Indraccolo, U.; Traini, E.; Baldoni, E.; Indraccolo, S.R.; Vitaioli, L. Arylsulphatase A activity and sulphatide concentration in placenta, membranes and cord after delivery (2009), J. Perinat. Med., 37, 497-502.
[Mitsunaga-Nakatsubo 2009] Mitsunaga-Nakatsubo, K.; Kusunoki, S.; Kawakami, H.; Akasaka, K.; Akimoto, Y. Cell-surface arylsulfatase A and B on sinusoidal endothelial cells, hepatocytes, and Kupffer cells in mammalian livers (2009), Med. Mol. Morphol., 42, 63-69.
[Stawoska 2010] Stawoska, I.; Gawda, S.; Bielak-Lakomska, M.; Brindell, M.; Lewinski, K.; Laidler, P.; Stochel, G. Mechanistic studies of the hydrolysis of p-nitrophenyl sulfate catalyzed by arylsulfatase from Helix pomatia (2010), J. Coord. Chem., 63, 2472-2487.
[Wiegmann 2013] Wiegmann, E.M.; Westendorf, E.; Kalus, I.; Pringle, T.H.; Luebke, T.; Dierks, T. Arylsulfatase K, a novel lysosomal sulfatase (2013), J. Biol. Chem., 288, 30019-30028.
[Kowalewski 2014] Kowalewski, B.; Luebke, T.; Kollmann, K.; Braulke, T.; Reinheckel, T.; Dierks, T.; Damme, M. Molecular Characterization of arylsulfatase G: expression, processing, glycosylation, transport and activity (2014), J. Biol. Chem., 289, 27992-28005.
[Virgens 2014] Virgens, M.Y.; Pol-Fachin, L.; Verli, H.; Saraiva-Pereira, M.L. Effects of glycosylation and pH conditions in the dynamics of human arylsulfatase A (2014), J. Biomol. Struct. Dyn., 32, 567-579.
[Cregut 2013] Cregut, M.; Piutti, S.; Slezack-Deschaumes, S.; Benizri, E. Compartmentalization and regulation of arylsulfatase activities in Streptomyces sp., Microbacterium sp. and Rhodococcus sp. soil isolates in response to inorganic sulfate limitation (2013), Microbiol. Res., 168, 12-21.
[Yoo 2013] Yoo, M.; Khaled, M.; Gibbs, K.M.; Kim, J.; Kowalewski, B.; Dierks, T.; Schachner, M. Arylsulfatase B improves locomotor function after mouse spinal cord injury (2013), PLoS ONE, 8, e57415.
[Stressler 2018] Stressler, T.; Reichenberger, K.; Glueck, C.; Leptihn, S.; Pfannstiel, J.; Swietalski, P.; Kuhn, A.; Seitl, I.; Fischer, L. A natural variant of arylsulfatase from Kluyveromyces lactis shows no formylglycine modification and has no enzyme activity (2018), Appl. Microbiol. Biotechnol., 102, 2709-2721 .
[Correia 2019] Correia, M.; Ballet, C.; Meistermann, H.; Conway, L.; Globisch, D. Comprehensive kinetic and substrate specificity analysis of an arylsulfatase from Helix pomatia using mass spectrometry (2019), Bioorg. Med. Chem., 27, 955-962 .
[Chen 2019] Chen, H.; Liu, J.; Li, D.; Xiao, K.; Wang, K. Controls on soil arylsulfatase activity at a regional scale (2019), Eur. J. Soil Biol., 90, 9-14 .
[Xiao 2017] Xiao, Q.; Yin, Q.; Ni, H.; Cai, H.; Wu, C.; Xiao, A. Characterization and immobilization of arylsulfatase on modified magnetic nanoparticles for desulfation of agar (2017), Int. J. Biol. Macromol., 94, 576-584 .
[Gao 2015] Gao, C.; Jin, M.; Yi, Z.; Zeng, R. Characterization of a recombinant thermostable arylsulfatase from deep-sea bacterium Flammeovirga pacifica (2015), J. Microbiol. Biotechnol., 25, 1894-1901 .